Pathway: L-methionine biosynthesis via salvage pathway
Organism: Saccharomyces cerevisiae (strain AWRI1631) (Baker's yeast)

Class: Amino-acid biosynthesis

Sub-pathway: L-methionine from S-methyl-5-thio-alpha-D-ribose 1-phosphate
Step 1 of 6: Methylthioribose-1-phosphate isomerase, gene MRI1, UniProt B5VTQ8, EC 5.3.1.23
  5-(methylsulfanyl)-alpha-D-ribose 1-phosphate = 5-(methylsulfanyl)-D-ribulose 1-phosphate [RHEA:19989]
  Location: Cytoplasm. Nucleus
  Evidence for the pathway: by sequence model
Step 2 of 6: Methylthioribulose-1-phosphate dehydratase, gene MDE1, UniProt B5VLI6, EC 4.2.1.109
  5-(methylsulfanyl)-D-ribulose 1-phosphate = 5-methylsulfanyl-2,3-dioxopentyl phosphate + H2O [RHEA:15549]
  Cofactors: Zn(2+)
  Location: Cytoplasm
  Function: Catalyzes the dehydration of methylthioribulose-1-phosphate (MTRu-1-P) into 2,3-diketo-5-methylthiopentyl-1-phosphate (DK-MTP-1-P).
  Evidence for the pathway: by sequence model
Step 3 of 6: Enolase-phosphatase E1, gene UTR4, UniProt B5VH97, EC 3.1.3.77
  5-methylsulfanyl-2,3-dioxopentyl phosphate + H2O = 1,2-dihydroxy-5-(methylsulfanyl)pent-1-en-3-one + phosphate [RHEA:21700]
  Cofactors: Mg(2+)
  Location: Cytoplasm. Nucleus
  Function: Bifunctional enzyme that catalyzes the enolization of 2,3-diketo-5-methylthiopentyl-1-phosphate (DK-MTP-1-P) into the intermediate 2-hydroxy-3-keto-5-methylthiopentenyl-1-phosphate (HK-MTPenyl-1-P), which is then dephosphorylated to form the acireductone 1,2-dihydroxy-3-keto-5-methylthiopentene (DHK-MTPene).
  Evidence for the pathway: by sequence model
Step 4 of 6: Enolase-phosphatase E1, gene UTR4, UniProt B5VH97, EC 3.1.3.77
  5-methylsulfanyl-2,3-dioxopentyl phosphate + H2O = 1,2-dihydroxy-5-(methylsulfanyl)pent-1-en-3-one + phosphate [RHEA:21700]
  Cofactors: Mg(2+)
  Location: Cytoplasm. Nucleus
  Function: Bifunctional enzyme that catalyzes the enolization of 2,3-diketo-5-methylthiopentyl-1-phosphate (DK-MTP-1-P) into the intermediate 2-hydroxy-3-keto-5-methylthiopentenyl-1-phosphate (HK-MTPenyl-1-P), which is then dephosphorylated to form the acireductone 1,2-dihydroxy-3-keto-5-methylthiopentene (DHK-MTPene).
  Evidence for the pathway: by sequence model
